# toxin coregulated pilus biosynthesis protein I
KEGG ortholog K10961
Symbol: tcpI

[Pathways]
* Biofilm formation - Vibrio cholerae (map05111)

[Modules]
* Vibrio cholerae pathogenicity signature, toxin coregulated pilus (M00852)

[Functional classification]
* KEGG Orthology (KO) > Brite Hierarchies > Protein families: signaling and cellular processes > Secretion system
* Secretion system > Type II secretion system > Toxin co-regulated pilus biosynthesis protein

[Cross-references]
* COG: COG0840

[References]
* Ogierman MA et al. Comparison of the promoter proximal regions of the toxin-co-regulated tcp gene cluster in classical and El Tor strains of Vibrio cholerae O1. Gene 170:9-16 (1996) PMID:8621096
